Organism: Homo sapiens

Regulation collected from pathway and interaction resources:
CDK1 (Cyclin-dependent kinase 1) activates [this gene product] [PhosphoSite, REACH, SIGNOR, Sparser, iPTMnet; PMID 23242214, 24055156, 26365192, 29312936, 29971233, 32451529]
PPP2R1A (Serine/threonine-protein phosphatase 2A 65 kDa regulatory subunit A alpha isoform) activates [this gene product] [HINT, HPRD, SIGNOR, Wang; PMID 28330616, 33961781, 16541024, 16541025, 16580887]
NEK2 (Serine/threonine-protein kinase Nek2) activates [this gene product] [HPRD, PhosphoSite, SIGNOR, SPIKE, Sparser, Wang, dbPTM, iPTMnet, phosphoELM; PMID 17621308, 22201785, 18669648]
AURKA (Aurora kinase A) activates [this gene product] [SIGNOR; PMID 16824953]
BUB1 (Mitotic checkpoint serine/threonine-protein kinase BUB1) activates [this gene product] [SIGNOR; PMID 19015261]
H2AC16 (Histone H2A type 1) activates [this gene product] [SIGNOR; PMID 24055156]
PLK1 (Serine/threonine-protein kinase PLK1) activates [this gene product] [NCI-PID, Wang, iPTMnet; PMID 18331714]
E2F4 (Transcription factor E2F4) regulates transcription of [this gene product] [ENCODE-proximal, HTRIdb, PAZAR, ReMap, DoRothEA confidence B; PMID 17531812]
Phosphorylation at Ser14 by NEK2 [PhosphoSite, SIGNOR, Sparser, dbPTM; PMID 17621308, 22201785]
Phosphorylation at Thr346 by CDK1 [PhosphoSite, REACH, SIGNOR, Sparser; PMID 23242214, 24055156, 26365192, 29312936, 29971233, 32451529]
Phosphorylation at Ser507 by NEK2 [HPRD, PhosphoSite, SIGNOR, dbPTM, phosphoELM; PMID 17621308, 18669648]
Binding partners, no direction known: CBX5 [HINT, IntAct; PMID 18716626, 20562864, 21346195]; PPP2CA [HINT, HPRD, IntAct, SPIKE, Wang; PMID 16541025, 18716626, 19716788, 27880917, 28330616, 33961781, 35271311, 17145710]; PPP2CB [HPRD, Wang; PMID 16541024, 16541025]; PPP2R1B [HPRD, Wang; PMID 16541024, 16541025]; PPP2R5A [HINT, HPRD, IntAct, SPIKE, Wang; PMID 16541025, 33961781, 16541024, 17145710]; PPP2R5B [HPRD, Wang; PMID 16541024, 16541025]; PPP2R5C [HINT, HPRD, Wang; PMID 19716788, 33961781, 16541024, 16541025]; PPP2R5D [HINT, HPRD, IntAct, SPIKE, Wang; PMID 16541025, 21666598, 33961781, 16541024, 17145710]; PPP2R5E [HPRD, Wang; PMID 16541024, 16541025]; STAG2 [HINT, IntAct; PMID 23242214, 25173175, 29263825, 37081319]

Intercellular roles and location: intracellular

Target: SGO1
Identifier: Q5FBB7
Protein name: Shugoshin 1